KAT2B (lysine acetyltransferase 2B)
Homo sapiens, CollecTRI2

Regulator class: transcription cofactor
Content: signed links from curated resources and from text mining of abstracts (ExTRI2); counts in brackets are statements of an increase or a decrease

Activated targets (119):
- ABCA1 (ATP binding cassette subfamily A member 1): ExTRI2 (2 up, 0 down); PMID 14764426
- ABCB1 (ATP binding cassette subfamily B member 1): ExTRI2 (6 up, 0 down); PMID 22320423, 19435809, 9632821, 10644769, 10841572
- AICDA (activation induced cytidine deaminase): ExTRI2; PMID 24209747
- AR (androgen receptor): ExTRI2 (5 up, 2 down); PMID 23661605, 23095762, 11328859, 11509567, 36060957
- ASAP3 (ArfGAP with SH3 domain, ankyrin repeat and PH domain 3): ExTRI2; PMID 30395269
- ATF4 (activating transcription factor 4): ExTRI2; PMID 17726049
- BAX (BCL2 associated X, apoptosis regulator): ExTRI2 (2 up, 0 down); PMID 25855960, 11193045
- BCL6 (BCL6 transcription repressor): ExTRI2 (4 up, 0 down); PMID 26456646
- BRCA1 (BRCA1 DNA repair associated): ExTRI2; PMID 20364308, 29440709
- CASC2 (cancer susceptibility 2): ExTRI2; PMID 32549759
- CASP3 (caspase 3): ExTRI2; PMID 28776672
- CCL11 (C-C motif chemokine ligand 11): ExTRI2 (3 up, 0 down); PMID 18714023
- CCL2 (C-C motif chemokine ligand 2): ExTRI2 (3 up, 0 down); PMID 28053092, 25496441, 28113136
- CCL5 (C-C motif chemokine ligand 5): ExTRI2; PMID 37342906
- CCNA2 (cyclin A2): ExTRI2; PMID 30305648, 23760262
- CCNG1 (cyclin G1): ExTRI2; PMID 11193045
- CD38 (CD38 molecule): ExTRI2; PMID 35597525
- CD40 (CD40 molecule): ExTRI2; PMID 35597525
- CD80 (CD80 molecule): ExTRI2; PMID 35597525
- CDC25C (cell division cycle 25C): ExTRI2; PMID 30305648
- CDKN1A (cyclin dependent kinase inhibitor 1A): ExTRI2, TRRUST (19 up, 0 down); PMID 19525977, 22713239, 9659901, 9288775, 17611664, 18663001, 14614455, 31042625 and 6 more
- CDKN1B (cyclin dependent kinase inhibitor 1B): ExTRI2, TRRUST (2 up, 0 down); PMID 19525977, 22547391, 37070206
- CIITA (class II major histocompatibility complex transactivator): ExTRI2 (3 up, 0 down); PMID 25765819, 28286521, 11046145, 11514574
- COL1A2 (collagen type I alpha 2 chain): ExTRI2 (2 up, 1 down); PMID 17884818, 19158279
- CXCL1 (C-X-C motif chemokine ligand 1): ExTRI2; PMID 28518141
- CXCL12 (C-X-C motif chemokine ligand 12): ExTRI2 (4 up, 0 down); PMID 28418886, 33938030, 31543513
- CYP19A1 (cytochrome P450 family 19 subfamily A member 1): ExTRI2; PMID 30409902
- DDIT3 (DNA damage inducible transcript 3): ExTRI2 (4 up, 0 down); PMID 17726049, 20817929, 36894612
- E2F1 (E2F transcription factor 1): ExTRI2; PMID 10675335
- ESR1 (estrogen receptor 1): ExTRI2 (3 up, 0 down); PMID 10318892
- ETV1 (ETS variant transcription factor 1): ExTRI2; PMID 12917345
- FGR (FGR proto-oncogene, Src family tyrosine kinase): ExTRI2; PMID 28053092
- FOSB (FosB proto-oncogene, AP-1 transcription factor subunit): ExTRI2 (2 up, 0 down); PMID 19574399
- FOXP3 (forkhead box P3): ExTRI2, IntAct (2 up, 0 down); PMID 24944246
- GADD45A (growth arrest and DNA damage inducible alpha): ExTRI2; PMID 11193045
- GADD45G (growth arrest and DNA damage inducible gamma): ExTRI2; PMID 17724474
- GALNT3 (polypeptide N-acetylgalactosaminyltransferase 3): ExTRI2; PMID 12720548
- GATA2 (GATA binding protein 2): ExTRI2 (2 up, 0 down); PMID 20363750
- GATA4 (GATA binding protein 4): ExTRI2 (2 up, 0 down); PMID 25101666
- GJA1 (gap junction protein alpha 1): ExTRI2; PMID 25797917
- HBG1 (hemoglobin subunit gamma 1): ExTRI2; PMID 22825848
- HEY1 (hes related family bHLH transcription factor with YRPW motif 1): ExTRI2; PMID 14739937
- HIF1A (hypoxia inducible factor 1 subunit alpha): ExTRI2 (2 up, 0 down); PMID 36200682, 30409902
- HMGB3 (high mobility group box 3): ExTRI2; PMID 36388689
- HNF1B (HNF1 homeobox B): ExTRI2; PMID 15509593
- HSPA5 (heat shock protein family A (Hsp70) member 5): ExTRI2; PMID 20817929
- ICAM1 (intercellular adhesion molecule 1): ExTRI2 (3 up, 0 down); PMID 35597525, 25496441
- IGFBP2 (insulin like growth factor binding protein 2): ExTRI2; PMID 34572779
- IL18 (interleukin 18): ExTRI2; PMID 37871286
- IL1B (interleukin 1 beta): ExTRI2; PMID 35597525
- IL6 (interleukin 6): ExTRI2 (4 up, 1 down); PMID 35597525, 33768642, 26238217
- IL7 (interleukin 7): ExTRI2; PMID 24739390
- INS (insulin): ExTRI2 (2 up, 0 down); PMID 21774670
- INVS (inversin): NTNU Curated; PMID 17882273
- IRF1 (interferon regulatory factor 1): ExTRI2 (2 up, 0 down); PMID 11752148
- IRF9 (interferon regulatory factor 9): ExTRI2; PMID 18834332
- ITGAM (integrin subunit alpha M): ExTRI2; PMID 28053092
- IVL (involucrin): ExTRI2 (2 up, 0 down); PMID 15025563, 11741939
- KDR (kinase insert domain receptor): ExTRI2 (2 up, 0 down); PMID 10864919, 10864920
- KLF13 (KLF transcription factor 13): ExTRI2 (6 up, 0 down); PMID 11748222, 12758070
- KLF2 (KLF transcription factor 2): ExTRI2; PMID 33768642, 15835916
- LPIN1 (lipin 1): ExTRI2; PMID 23627357
- MAFA (MAF bZIP transcription factor A): ExTRI2; PMID 18042454
- MAP1LC3A (microtubule associated protein 1 light chain 3 alpha): ExTRI2; PMID 31545241
- MAPK8 (mitogen-activated protein kinase 8): ExTRI2; PMID 34914791
- MFGE8 (milk fat globule EGF and factor V/VIII domain containing): ExTRI2; PMID 35484432
- MIR421 (microRNA 421): ExTRI2; PMID 36200682
- MIRLET7A1 (microRNA let-7a-1): ExTRI2; PMID 29301498
- MIRLET7G (microRNA let-7g): ExTRI2; PMID 29301498
- MMP14 (matrix metallopeptidase 14): ExTRI2; PMID 36471888
- MMP28 (matrix metallopeptidase 28): ExTRI2; PMID 20144149
- MMP9 (matrix metallopeptidase 9): ExTRI2 (2 up, 0 down); PMID 18443043, 18790699
- MRGPRF (MAS related GPR family member F): ExTRI2; PMID 12610155
- MYH6 (myosin heavy chain 6): ExTRI2; PMID 25101666
- MYH7 (myosin heavy chain 7): ExTRI2; PMID 25797917
- MYOD1 (myogenic differentiation 1): ExTRI2 (3 up, 0 down); PMID 19522704, 10944526, 34337906
- MYOG (myogenin): ExTRI2 (6 up, 0 down); PMID 17468105, 20213728, 16901893
- NCOA4 (nuclear receptor coactivator 4): ExTRI2; PMID 37832398
- NFATC1 (nuclear factor of activated T cells 1): ExTRI2 (2 up, 0 down); PMID 21413932
- NFE2L2 (NFE2 like bZIP transcription factor 2): ExTRI2; PMID 30925687, 16756760
- NFKB1 (nuclear factor kappa B subunit 1): ExTRI2; PMID 25496441
- NHEJ1 (non-homologous end joining factor 1): ExTRI2; PMID 29739874
- NKX2-5 (NK2 homeobox 5): ExTRI2; PMID 25797917
- NOS2 (nitric oxide synthase 2): ExTRI2; PMID 35597525
- PACS2 (phosphofurin acidic cluster sorting protein 2): ExTRI2; PMID 24464226, 29670108
- PAX3 (paired box 3): ExTRI2; PMID 27453350
- PAX5 (paired box 5): ExTRI2 (4 up, 0 down); PMID 26456646
- PDGFRB (platelet derived growth factor receptor beta): ExTRI2; PMID 15454570
- PGF (placental growth factor): ExTRI2; PMID 31828297
- PKHD1 (PKHD1 ciliary IPT domain containing fibrocystin/polyductin): ExTRI2; PMID 15647252
- PLAT (plasminogen activator, tissue type): ExTRI2; PMID 21282301
- POLI (DNA polymerase iota): ExTRI2; PMID 11250901
- POU5F1 (POU class 5 homeobox 1): ExTRI2; PMID 18682553
- PPARG (peroxisome proliferator activated receptor gamma): ExTRI2 (2 up, 0 down); PMID 25071153
- PRDM16 (PR/SET domain 16): ExTRI2; PMID 25071153
- PRDX6 (peroxiredoxin 6): ExTRI2; PMID 18172866
- PSG5 (pregnancy specific beta-1-glycoprotein 5): ExTRI2; PMID 23418492
- PTGS2 (prostaglandin-endoperoxide synthase 2): ExTRI2; PMID 14630807, 14622953, 14976218
- RB1 (RB transcriptional corepressor 1): ExTRI2, TRRUST (2 up, 0 down); PMID 19525977
- RELA (RELA proto-oncogene, NF-kB subunit): ExTRI2 (2 up, 0 down); PMID 14976218, 31735552
- SLC5A5 (solute carrier family 5 member 5): ExTRI2; PMID 15919754
- SLCO1A2 (solute carrier organic anion transporter family member 1A2): ExTRI2 (2 up, 0 down); PMID 34823432
- SMAD4 (SMAD family member 4): ExTRI2, TRRUST (2 up, 0 down); PMID 19525977
- SNAI1 (snail family transcriptional repressor 1): ExTRI2; PMID 31908099
- SPP1 (secreted phosphoprotein 1): ExTRI2 (2 up, 0 down); PMID 23468178
- SRSF1 (serine and arginine rich splicing factor 1): ExTRI2; PMID 38072145
- STAT3 (signal transducer and activator of transcription 3): ExTRI2; PMID 35848906
- TADA3 (transcriptional adaptor 3): ExTRI2; PMID 28759294
- TGFBR2 (transforming growth factor beta receptor 2): ExTRI2 (4 up, 0 down); PMID 15647279, 11744689
- TNF (tumor necrosis factor): ExTRI2 (4 up, 1 down); PMID 35597525, 16547255, 14976218, 33768642, 26238217
- TNNT2 (troponin T2, cardiac type): ExTRI2; PMID 25101666
- TP53 (tumor protein p53): ExTRI2 (11 up, 0 down); PMID 18574470, 32404984, 37492727, 11358491, 12068014, 10896202, 9891054, 17293853 and 9 more
- TWIST1 (twist family bHLH transcription factor 1): ExTRI2; PMID 20491776, 31908099
- UBE2B (ubiquitin conjugating enzyme E2 B): ExTRI2; PMID 11744716
- VCAM1 (vascular cell adhesion molecule 1): ExTRI2 (2 up, 0 down); PMID 35597525, 25496441
- VRK1 (VRK serine/threonine kinase 1): ExTRI2; PMID 18612383
- VWF (von Willebrand factor): ExTRI2; PMID 17599060
- YBX1 (Y-box binding protein 1): ExTRI2; PMID 20491776
- YWHAQ (tyrosine 3-monooxygenase/tryptophan 5-monooxygenase activation protein theta): ExTRI2; PMID 24209747

Repressed targets (41):
- SOD1 (superoxide dismutase 1): ExTRI2; PMID 28518141
- MDM2 (MDM2 proto-oncogene): ExTRI2 (3 up, 2 down); PMID 17226766, 17293853, 30482390, 21374733, 11193045
- CXCL8 (C-X-C motif chemokine ligand 8): ExTRI2 (1 up, 2 down); PMID 12163591
- MYH14 (myosin heavy chain 14): ExTRI2; PMID 6094594
- BRCA2 (BRCA2 DNA repair associated): ExTRI2; PMID 38067284
- ESRRA (estrogen related receptor alpha): ExTRI2; PMID 20484414
- ATIC (5-aminoimidazole-4-carboxamide ribonucleotide formyltransferase/IMP cyclohydrolase): ExTRI2; PMID 36750554
- TBK1 (TANK binding kinase 1): ExTRI2; PMID 25269644
- KLF4 (KLF transcription factor 4): ExTRI2 (1 up, 1 down); PMID 33768642
- IFNB1 (interferon beta 1): ExTRI2 (2 up, 2 down); PMID 9809067, 25269644, 11498590
- MYC (MYC proto-oncogene, bHLH transcription factor): ExTRI2 (2 up, 2 down); PMID 18206647, 10500217, 15572685, 16862175
- CLOCK (clock circadian regulator): ExTRI2, TRRUST (1 up, 1 down); PMID 14645221, 19922678
- EGR1 (early growth response 1): ExTRI2; PMID 22933779
- GLI1 (GLI family zinc finger 1): ExTRI2 (0 up, 2 down); PMID 26945969, 25855960
- DCTN6 (dynactin subunit 6): ExTRI2 (0 up, 2 down); PMID 22547391
- MAPK3 (mitogen-activated protein kinase 3): ExTRI2 (1 up, 2 down); PMID 16050810
- PRDM1 (PR/SET domain 1): ExTRI2 (0 up, 2 down); PMID 26456646
- KAT2A (lysine acetyltransferase 2A): ExTRI2; PMID 28678170
- CXCL10 (C-X-C motif chemokine ligand 10): ExTRI2; PMID 33768642
- CTNNB1 (catenin beta 1): ExTRI2 (1 up, 1 down); PMID 18987336, 30833716, 25546293
- CDH2 (cadherin 2): ExTRI2; PMID 34130593
- PPARGC1A (PPARG coactivator 1 alpha): ExTRI2 (0 up, 3 down); PMID 32967737, 25497092
- LDHB (lactate dehydrogenase B): ExTRI2; PMID 33248168
- CCNB2 (cyclin B2): ExTRI2; PMID 15831478
- BMAL1 (basic helix-loop-helix ARNT like 1): ExTRI2; PMID 19922678
- ALDH1A1 (aldehyde dehydrogenase 1 family member A1): ExTRI2; PMID 25384215
- PCNA (proliferating cell nuclear antigen): ExTRI2; PMID 19773423
- BCL2 (BCL2 apoptosis regulator): ExTRI2 (0 up, 2 down); PMID 25855960
- TIMP1 (TIMP metallopeptidase inhibitor 1): ExTRI2 (0 up, 3 down); PMID 27297362
- FOXO1 (forkhead box O1): ExTRI2 (1 up, 4 down); PMID 20041807, 27453350, 32967737
- IRF7 (interferon regulatory factor 7): ExTRI2, TRRUST (0 up, 2 down); PMID 12374802
- ZEB1 (zinc finger E-box binding homeobox 1): ExTRI2, TRRUST; PMID 22384255
- HOXA10 (homeobox A10): ExTRI2 (1 up, 2 down); PMID 35593126, 36027869
- IL10 (interleukin 10): ExTRI2 (1 up, 1 down); PMID 26802082
- ITGB3 (integrin subunit beta 3): ExTRI2 (0 up, 3 down); PMID 24037888
- TJP1 (tight junction protein 1): ExTRI2; PMID 34130593
- BGLAP (bone gamma-carboxyglutamate protein): ExTRI2 (2 up, 1 down); PMID 23468178, 12697832
- CDK2 (cyclin dependent kinase 2): ExTRI2, TRRUST (0 up, 4 down); PMID 19525977, 19773423
- CCND1 (cyclin D1): ExTRI2 (1 up, 1 down); PMID 24739390, 31042625
- VIM (vimentin): ExTRI2; PMID 34130593
- CSF3 (colony stimulating factor 3): ExTRI2; PMID 27431361

Targets with no sign in the literature, given a positive sign by the database's default rules (66):
- ESRRB (estrogen related receptor beta): ExTRI2; PMID 17389641
- ELSPBP1 (epididymal sperm binding protein 1): ExTRI2; PMID 22207202
- PGP (phosphoglycolate phosphatase): ExTRI2; PMID 22154511
- TIGAR (TP53 induced glycolysis regulatory phosphatase): ExTRI2; PMID 23591450
- TRIM50 (tripartite motif containing 50): ExTRI2; PMID 24308962
- ITM2C (integral membrane protein 2C): ExTRI2; PMID 22207202
- SST (somatostatin): ExTRI2; PMID 20219649
- AEBP1 (AE binding protein 1): ExTRI2; PMID 35832444
- LIN28A (lin-28 RNA binding posttranscriptional regulator A): ExTRI2, TRRUST; PMID 24631505
- CIDEC (cell death inducing DFFA like effector c): ExTRI2; PMID 28287402
- IDH2 (isocitrate dehydrogenase (NADP(+)) 2): ExTRI2; PMID 30526058
- PDPN (podoplanin): ExTRI2; PMID 35832444
- PGK1 (phosphoglycerate kinase 1): ExTRI2; PMID 28681522
- MIR200C (microRNA 200c): ExTRI2; PMID 22384255, 28637482
- IL2 (interleukin 2): ExTRI2; PMID 19103759
- PTEN (phosphatase and tensin homolog): ExTRI2; PMID 16829519
- IGLL1 (immunoglobulin lambda like polypeptide 1): ExTRI2; PMID 22384255
- MAD2L1 (mitotic arrest deficient 2 like 1): ExTRI2; PMID 15549134
- SCT (secretin): ExTRI2; PMID 24732800
- TAS2R64P (taste 2 receptor member 64, pseudogene): ExTRI2; PMID 18089809
- CHEK2 (checkpoint kinase 2): ExTRI2; PMID 19176998
- JMJD6 (jumonji domain containing 6, arginine demethylase and lysine hydroxylase): ExTRI2; PMID 27613418
- PARP2 (poly(ADP-ribose) polymerase 2): ExTRI2; PMID 18436469
- MCL1 (MCL1 apoptosis regulator, BCL2 family member): ExTRI2; PMID 24234443
- TP63 (tumor protein p63): ExTRI2; PMID 22575646
- WNT5A (Wnt family member 5A): ExTRI2; PMID 34663428
- TCF3 (transcription factor 3): ExTRI2; PMID 22207202
- SMARCA2 (SWI/SNF related BAF chromatin remodeling complex subunit ATPase 2): ExTRI2; PMID 23524580
- GAPDH (glyceraldehyde-3-phosphate dehydrogenase): ExTRI2; PMID 20601085
- HMGA1 (high mobility group AT-hook 1): ExTRI2; PMID 17627840
- FAP (fibroblast activation protein alpha): ExTRI2; PMID 27469595
- MECOM (MDS1 and EVI1 complex locus): ExTRI2; PMID 21980434
- APP (amyloid beta precursor protein): ExTRI2; PMID 22207202
- MXD1 (MAX dimerization protein 1): ExTRI2; PMID 15549134
- VEGFA (vascular endothelial growth factor A): ExTRI2; PMID 22992725
- CCL16 (C-C motif chemokine ligand 16): ExTRI2; PMID 30553841
- YY1 (YY1 transcription factor): ExTRI2, TRRUST; PMID 11486036
- SCO2 (synthesis of cytochrome C oxidase 2): ExTRI2; PMID 23591450
- EZR (ezrin): ExTRI2; PMID 31638145
- PTTG1 (PTTG1 regulator of sister chromatid separation, securin): ExTRI2; PMID 35033090
- SOX9 (SRY-box transcription factor 9): ExTRI2; PMID 19103169
- MIR141 (microRNA 141): ExTRI2; PMID 28637482
- SOX8 (SRY-box transcription factor 8): ExTRI2; PMID 28461394
- CEBPB (CCAAT enhancer binding protein beta): ExTRI2; PMID 23456364
- RPA1 (replication protein A1): ExTRI2; PMID 28854355
- MAP2 (microtubule associated protein 2): ExTRI2; PMID 20598227
- PTF1A (pancreas associated transcription factor 1a): ExTRI2; PMID 18834332
- MMP1 (matrix metallopeptidase 1): ExTRI2; PMID 24973648
- HDAC1 (histone deacetylase 1): ExTRI2; PMID 11602348
- S100A4 (S100 calcium binding protein A4): ExTRI2; PMID 35832444, 27881889
- CDK4 (cyclin dependent kinase 4): ExTRI2; PMID 30125344
- CSRP3 (cysteine and glycine rich protein 3): ExTRI2; PMID 18250163
- RUNX2 (RUNX family transcription factor 2): ExTRI2; PMID 35180610
- MME (membrane metalloendopeptidase): ExTRI2; PMID 35832444, 20219649
- AGAP2 (ArfGAP with GTPase domain, ankyrin repeat and PH domain 2): ExTRI2; PMID 30674964
- MPHOSPH8 (M-phase phosphoprotein 8): ExTRI2; PMID 25870236
- NR2C1 (nuclear receptor subfamily 2 group C member 1): ExTRI2; PMID 17389641
- MEF2C (myocyte enhancer factor 2C): ExTRI2; PMID 24750843
- ABL1 (ABL proto-oncogene 1, non-receptor tyrosine kinase): ExTRI2; PMID 16648821
- CSPG4 (chondroitin sulfate proteoglycan 4): ExTRI2; PMID 27881889
- CYP1B1 (cytochrome P450 family 1 subfamily B member 1): ExTRI2, TRRUST; PMID 20631054
- PACS1 (phosphofurin acidic cluster sorting protein 1): ExTRI2; PMID 28060382, 29670108
- NPAS2 (neuronal PAS domain protein 2): TRRUST; PMID 14645221
- BCL2L1 (BCL2 like 1): ExTRI2; PMID 21980434
- CDT1 (chromatin licensing and DNA replication factor 1): ExTRI2; PMID 19276081
- TP73 (tumor protein p73): TRRUST; PMID 19188449
